ModelSEED model template for human. Each reaction is followed by the functional roles that bring it into a model.

ATP + CoA + 4-Chlorobenzoate <=> PPi + AMP + 4-Chlorobenzoyl-CoA (rxn02764; conditional)
NADP + Cl- + 4-Chlorobenzoyl-CoA <=> NADPH + 2,4-Dichlorobenzoyl-CoA (rxn03588; conditional)
ATP + CoA + 2,4-Dichlorobenzoate <=> PPi + AMP + 2,4-Dichlorobenzoyl-CoA (rxn03751; conditional)
NADH + O2 + H+ + 2-Chlorobenzoate <=> NAD + CO2 + Catechol + Cl- (rxn05924; conditional)
NADH + 2-Bromomaleylacetate <=> NAD + HBr + Maleylacetate (rxn07595; conditional)
NADH + O2 + H+ + 2-Fluorobenzoate <=> NAD + 2-Fluorocyclohexadiene-cis,cis-1,2-diol-1-carboxylate (rxn07889; conditional)
NADH + O2 + H+ + 2-Fluorobenzoate <=> NAD + 6-Fluorocyclohexadiene-cis,cis-1,2-diol-1-carboxylate (rxn07890; conditional)
NADH + O2 + H+ + Fluorobenzene <=> NAD + 4-Fluorocyclohexadiene-cis,cis-1,2-diol (rxn07892; conditional)
NAD + 4-Fluorocyclohexadiene-cis,cis-1,2-diol <=> NADH + H+ + 4-Fluorocatechol (rxn07894; conditional)
O2 + 4-Fluorocatechol <=> 2 H+ + 3-Fluoro-cis,cis-muconate (rxn07903; conditional)
  requires: catechol 1,2-dioxygenase (EC 1.13.11.1)
H+ + 3-Fluoro-cis,cis-muconate <=> 4-Fluoromuconolactone (rxn07904; conditional)
H2O + 4-Fluoromuconolactone <=> 2 H+ + F- + Maleylacetate (rxn07909; conditional)
H2O + 4-Fluorobenzoyl-CoA <=> H+ + F- + 4-Hydroxybenzoyl-CoA (rxn07906; conditional)
ATP + CoA + 4-Fluorobenzoate <=> PPi + AMP + 4-Fluorobenzoyl-CoA (rxn07905; conditional)
NADH + O2 + H+ + Fluorobenzene <=> NAD + 1-Fluorocyclohexadiene-cis,cis-1,2-diol (rxn07893; conditional)
1-Fluorocyclohexadiene-cis,cis-1,2-diol <=> H+ + Catechol + F- (rxn07895; gapfilling)
NADH + O2 + H+ + 3-Fluorobenzoate <=> NAD + 3-Fluorocyclohexadiene-cis,cis-1,2-diol-1-carboxylate (rxn07896; conditional)
NAD + 3-Fluorocyclohexadiene-cis,cis-1,2-diol-1-carboxylate <=> NADH + CO2 + 3-Fluorocatechol (rxn07899; conditional)
O2 + 3-Fluorocatechol <=> 2 H+ + 2-Fluoro-cis,cis-muconate (rxn07902; conditional)
  requires: catechol 1,2-dioxygenase (EC 1.13.11.1)
H+ + 2-Fluoro-cis,cis-muconate <=> 5-Fluoromuconolactone (rxn07907; conditional)
H2O + 5-Fluoromuconolactone <=> 2 H+ + F- + Maleylacetate (rxn07908; conditional)
NADH + O2 + H+ + 3-Fluorobenzoate <=> NAD + 5-Fluorocyclohexadiene-cis,cis-1,2-diol-1-carboxylate (rxn07897; conditional)
NAD + 5-Fluorocyclohexadiene-cis,cis-1,2-diol-1-carboxylate <=> NADH + CO2 + 4-Fluorocatechol (rxn07900; conditional)
NADH + O2 + H+ + 4-Fluorobenzoate <=> NAD + 4-Fluorocyclohexadiene-cis,cis-1,2-diol-1-carboxylate (rxn07898; conditional)
NAD + 4-Fluorocyclohexadiene-cis,cis-1,2-diol-1-carboxylate <=> NADH + CO2 + 4-Fluorocatechol (rxn07901; conditional)
2 H2O + H+ + Bromoxynil <=> NH3 + 3,5-Dibromo-4-hydroxybenzoate (rxn03021; conditional)
2 NADPH + O2 + 3 H+ + Bromoxynil <=> H2O + 2 NADP + HCN + 2,6-Dibromohydroquinone (rxn07593; conditional)
H2O + 4-Chlorobenzoyl-CoA <=> H+ + Cl- + 4-Hydroxybenzoyl-CoA (rxn06588; conditional)
H2O + Bromoxynil <=> 3,5-Dibromo-4-hydroxybenzamide (rxn07594; conditional)
H2O + H+ + 3,5-Dibromo-4-hydroxybenzamide <=> NH3 + 3,5-Dibromo-4-hydroxybenzoate (rxn07596; conditional)

These steps belong to the pathway Fluorobenzoate degradation.